An enzyme

Reaction
  Digestion of native collagen in the triple helical region at !Gly bonds. With synthetic peptides, a preference is shown for Gly at P3 and P1', Pro and Ala at P2 and P2', and hydroxyproline, Ala or Arg at P3'

This enzyme is microbial collagenase.
EC 3.4.24.3
Class: Hydrolases > Acting on peptide bonds (peptidases) > Metalloendopeptidases
Also called: Clostridium histolyticum collagenase; clostridiopeptidase A; collagenase A; collagenase I; Achromobacter iophagus collagenase; collagenase; aspergillopeptidase C; nucleolysin; azocollase; metallocollagenase; soycollagestin; Clostridium histolyticum proteinase A; clostridiopeptidase II; MMP-8; clostridiopeptidase I; collagen peptidase; collagen protease; collagenase MMP-1; metalloproteinase-1; kollaza; matrix metalloproteinase-1; MMP-1; matrix metalloproteinase-8; matirx metalloproteinase-18; interstitial collagenase

Comment
  Six species of metalloendopeptidase acting on native collagen can be isolated from the medium of Clostridium histolyticum. Class I has forms alpha (68 kDa), beta (115 kDa) and gamma (79 kDa); class II has delta (100 kDa), epsilon (110 kDa) and zeta (125 kDa). The two classes are immunologically crossreactive, but have significantly different sequences, and different specificities such that their actions on collagen are complementary. The enzymes also act as peptidyl-tripeptidases. Variants of the enzyme have been purified from Bacillus cereus [10], Empedobacter collagenolyticum [4], Pseudomonas marinoglutinosa [1], and species of Vibrio, Vibrio B-30 (ATCC 21250) [2] and V. alginolyticus (previously Achromobacter iophagus) [3,8]. Also known from Streptomyces sp. [9]. The Vibrio enzyme is the type example of peptidase family M9.

Orthologs
  microbial collagenase (colA, K01387)

History
  EC 3.4.24.3 created 1961 as EC 3.4.4.19, transferred 1972 to EC 3.4.24.3 (EC 3.4.24.8 created 1978, incorporated 1992, EC 3.4.99.5 created 1972, incorporated 1978)

References
  Hanada K et al. The isolation of collagenase and its enzymological and physico-chemical properties. Agric Biol Chem 37:1771-1781 (1973)
  Merkel JR and Dreisbach JH. Purification and characterization of a marine bacterial collagenase. Biochemistry 17:2857-63 (1978) PMID:210785
  Heindl MC et al. Circular dichroism comparative studies of two bacterial collagenases and thermolysin. Biochim Biophys Acta 624:51-9 (1980) PMID:6250633
  Waid DD et al. Elaeophora schneideri Wehr and Dickmans, 1935 in white-tailed deer from the Edwards Plateau of Texas. J Wildl Dis 20:342-5 (1984) PMID:6530724
  Bond MD and Van Wart HE. Characterization of the individual collagenases from Clostridium histolyticum. Biochemistry 23:3085-91 (1984) PMID:6087888
  Bond MD and Van Wart HE. Relationship between the individual collagenases of Clostridium histolyticum: evidence for evolution by gene duplication. Biochemistry 23:3092-9 (1984) PMID:6087889
  Van Wart HE and Steinbrink DR. Complementary substrate specificities of class I and class II collagenases from Clostridium histolyticum. Biochemistry 24:6520-6 (1985) PMID:3002445
  Tong NT et al. Purification and characterization of two high-molecular-mass forms of Achromobacter collagenase. Biochim Biophys Acta 874:296-304 (1986)
  Endo A et al. Purification and properties of collagenase from a Streptomyces species. J Biochem (Tokyo) 102:163-70 (1987) PMID:2822678
  Makinen KK and Makinen PL. Purification and properties of an extracellular collagenolytic protease produced by the human oral bacterium Bacillus cereus (strain Soc 67). J Biol Chem 262:12488-95 (1987) PMID:3040751
